MIBiG BGC0002314: corbomycin

Organism: Streptomyces sp. WAC 01529 (NCBI taxon 2203205)
Biosynthetic class: NRPS, Type I
Locus: CP029617.1, positions 7756521-7823825
Annotation: completeness unknown, quality questionable.

Compounds
- corbomycin: SMILES CC(=O)NC(C(=O)NC1C(=O)NC2CC3=C[NH]C4=C3C=CC(=C4)C3=CC4=CC(=C3O)OC3=CC=C(C=C3)CC3NC(=O)C(CC5=CC=C(O)C(=C5)C5=C(C=C(O)C=C5O)C(C(=O)NC(C(=O)O)C5=CC(O)=CC(O)=C5)NC3=O)NC(=O)C4NC(=O)C(NC2=O)C2=CC(=C(O)C=C2)OC2=CC1=CC(O)=C2)C1=CC=C(O)C=C1; database ids npatlas:NPA033054

Genes, in cluster order
- DMA15_34265 (AZM57013.1; 293 aa, - strand): LysR family transcriptional regulator. predicted role: regulatory
- DMA15_34270 (AZM57014.1; 783 aa, - strand): ABC transporter. predicted role: transport
- DMA15_34275 (AZM58098.1; 360 aa, - strand): alpha-hydroxy-acid oxidizing enzyme
- hppD (DMA15_34280, AZM57015.1; 372 aa, - strand): 4-hydroxyphenylpyruvate dioxygenase
- DMA15_34285 (AZM57016.1; 381 aa, + strand): prephenate dehydrogenase
- DMA15_34290 (AZM57017.1; 758 aa, + strand): aminotransferase. predicted role: biosynthetic, additional; domain order Aminotran_1_2
- DMA15_34295 (AZM58099.1; 372 aa, + strand): type III polyketide synthase. predicted role: biosynthetic; domains Chal_sti_synt_N
- DMA15_34300 (AZM57018.1; 221 aa, + strand): enoyl-CoA hydratase. predicted role: biosynthetic, additional; domain order ECH
- DMA15_34305 (AZM58100.1; 438 aa, + strand): enoyl-CoA hydratase. predicted role: biosynthetic, additional; domain order ECH
- DMA15_34310 (AZM57019.1; 274 aa, + strand): alpha/beta hydrolase. predicted role: biosynthetic, additional; domains PF00561, Abhydrolase_6
- DMA15_34315 (AZM57020.1; 74 aa, + strand): MbtH family protein. predicted role: biosynthetic, additional
- DMA15_34320 (AZM57021.1; 721 aa, + strand): ABC transporter. predicted role: transport
- DMA15_34325 (AZM58101.1; 435 aa, + strand): two-component sensor histidine kinase. predicted role: regulatory
- DMA15_34330 (AZM57022.1; 3749 aa, + strand): non-ribosomal peptide synthetase. predicted role: biosynthetic; domain order Condensation_Starter - AMP-binding - PCP - Condensation_LCL - AMP-binding - PCP - Condensation_LCL - AMP-binding - PCP - Epimerization - TIGR01720
- DMA15_34335 (AZM57023.1; 1538 aa, + strand): non-ribosomal peptide synthetase. predicted role: biosynthetic; domain order Cglyc - AMP-binding - PCP - Epimerization - TIGR01720 - NRPS-COM_Cterm
- DMA15_34340 (AZM57024.1; 4694 aa, + strand): non-ribosomal peptide synthetase. predicted role: biosynthetic; domain order NRPS-COM_Nterm - Cglyc - AMP-binding - PCP - Epimerization - TIGR01720 - Cglyc - AMP-binding - PCP - Epimerization - TIGR01720 - Cglyc - AMP-binding - PCP - Epimerization - TIGR01720
- DMA15_34345 (1295 aa, + strand): non-ribosomal peptide synthetase. predicted role: biosynthetic; domain order NRPS-COM_Nterm - Cglyc - AMP-binding - PCP - Epimerization
- DMA15_34350 (186 aa, + strand): non-ribosomal peptide synthetase. domain order TIGR01720
- DMA15_34355 (AZM58102.1; 2211 aa, + strand): non-ribosomal peptide synthetase. predicted role: biosynthetic; domain order Cglyc - AMP-binding - PCP - X - AMP-binding - Thioesterase
- DMA15_34360 (AZM57025.1; 401 aa, + strand): cytochrome P450. predicted role: biosynthetic, additional; domains p450
- DMA15_34365 (AZM57026.1; 370 aa, + strand): cytochrome P450. predicted role: biosynthetic, additional; domains p450
- DMA15_34370 (AZM57027.1; 401 aa, + strand): cytochrome P450. predicted role: biosynthetic, additional; domains p450
- DMA15_34375 (AZM57028.1; 70 aa, + strand): ferredoxin. predicted role: other
- DMA15_34380 (AZM57029.1; 199 aa, + strand): hypothetical protein
- DMA15_34385 (AZM58103.1; 461 aa, + strand): hypothetical protein
- DMA15_34390 (AZM58104.1; 234 aa, + strand): ABC transporter ATP-binding protein. predicted role: transport
- DMA15_34395 (AZM57030.1; 416 aa, + strand): ABC transporter permease

Assembly line
Modules named Unk have no recorded position, so they may be out of order or listed twice.
Module Unk01 on DMA15_34330 (NRPS type1): adenylation selecting 4-hydroxyphenylglycine [Structure-based inference; Sequence-based prediction]
Module Unk02 on DMA15_34330 (NRPS type1): adenylation selecting 3,5-dihydroxyphenylglycine [Structure-based inference; Sequence-based prediction]
Module Unk03 on DMA15_34330 (NRPS type1): adenylation selecting tryptophan [Structure-based inference; Sequence-based prediction]
Module Unk04 on DMA15_34335 (NRPS type1): adenylation selecting 4-hydroxyphenylglycine [Structure-based inference; Sequence-based prediction]
Module Unk05 on DMA15_34340 (NRPS type1): adenylation selecting 4-hydroxyphenylglycine [Structure-based inference; Sequence-based prediction]
Module Unk06 on DMA15_34340 (NRPS type1): adenylation selecting tyrosine [Structure-based inference; Sequence-based prediction]
Module Unk07 on DMA15_34340 (NRPS type1): adenylation selecting tyrosine [Structure-based inference; Sequence-based prediction]
Module Unk08 on DMA15_34345 (NRPS type1): adenylation selecting 3,5-dihydroxyphenylglycine [Structure-based inference; Sequence-based prediction]
Module Unk09 on DMA15_34355 (NRPS type1): adenylation selecting 3,5-dihydroxyphenylglycine [Structure-based inference; Sequence-based prediction]
Module Unk10 on DMA15_34355 (NRPS type1): adenylation

References: PMID 32051588